Adamts2 (MGI:MGI:1347356)
GO-CAM causal activity model. Organism: Mus musculus.

Annotated activities:
- Adamts2 acts causally upstream of or within protein processing [mutant phenotype: PMID 16556917]
- Adamts2 acts causally upstream of or within lung development (results in development of lung) [mutant phenotype: PMID 16556917]
- Adamts2 acts causally upstream of or within skin development (results in development of skin) [mutant phenotype: PMID 11284712]
- Adamts2 acts causally upstream of or within collagen fibril organization [mutant phenotype: PMID 16556917]
- Adamts2 acts causally upstream of or within spermatogenesis (occurs in testis) [mutant phenotype: PMID 11284712]
- Adamts2 has peptidase activity; input Col1a2 [direct assay: PMID 16556917]
- Adamts2 has peptidase activity; input Col1a1 [direct assay: PMID 16556917]
Other statements:
- Adamts2 (located in extracellular matrix) [direct assay: PMID 16556917]